A compound

Properties:
- Formula: C3H6O2
- Exact mass: 74.0368
- Mol weight: 74.08

Reactions:
- this compound + NAD+ + H2O <=> (R)-Lactate + NADH + H+ (R01735, EC 1.2.1.23)
- this compound + NAD+ <=> Methylglyoxal + NADH + H+ (R02527, EC 1.1.1.78, 1.1.1.79)
- (R)-Propane-1,2-diol + NAD+ <=> this compound + NADH + H+ (R03080, EC 1.1.1.77)
- 2-Dehydro-3-deoxy-D-fuconate <=> Pyruvate + this compound (R03081, EC 4.1.2.18)
- this compound + Glutathione + NAD+ <=> (R)-S-Lactoylglutathione + NADH + H+ (R03082)

Pathways:
- Pyruvate metabolism (map00620)
- Metabolic pathways (map01100)

The compound described above: (R)-Lactaldehyde
KEGG compound C00937
Also called: D-Lactaldehyde; D-2-Hydroxypropionaldehyde

Cross-references:
- PubChem: 4189
- ChEBI: 17167
- J-GLOBAL: J2.583F
